A human signalling or metabolic network element (an asterisk marks a variant)

Definition
C3 -- (C4b+C2a) -> C3b -> (C4b+C2a+C3b)

Steps
1) C3 is converted or moved to C3b (Complement component 3b) by (C4b+C2a) (Complement component 4b+Complement component 2a).
2) C3b leads to (C4b+C2a+C3b) (Complement component 4b+Complement component 2a+Complement component 3b).

Metabolites
* Complement component 4b (C22542)
* Complement component 2a (C22531)
* Complement component 3b (C22533)

Genes
* C3; complement C3 (GeneID 718)

The network described above: Classical/Lectin pathway of complement cascade, C5 convertase formation
KEGG network element N01489, Homo sapiens
Type: Reference

Network maps
* Complement cascade (nt06513)
* Herpes simplex virus 1 (HSV-1) (nt06168)

Pathways
* Complement and coagulation cascades (hsa04610)

References
* Merle NS et al. Complement System Part I - Molecular Mechanisms of Activation and Regulation. Front Immunol 6:262 (2015) doi:10.3389/fimmu.2015.00262
